Automatic matches of the figure's words to Homo sapiens gene names (unchecked): MYC, FOS, TH, AR, GAPDH, PNPO, HDAC1, SORBS2, ESR1, PPARA, GPT, DCR, ACTB, APOA1, INS

Caption: Pathway Studio® (Ariadne Genomics) was used to identify known relationships among human homologues of the genes identified as differentially regulated by ANOVA. Blue indicates a down-regulation in the gene and red indicates an induction in gene expression. In panel A, all direct relationships were identified between any two differentially regulated transcripts (p<0.01). In panel B, the shortest known connections were identified between any two transcripts from the enlarged clusters from (i.e. transcripts regulated in a fashion similar to ERα or AR). Symbols include transcription factors, nuclear receptors, kinases, phosphatases, membrane receptors and ligands. Abbreviations follow mammalian nomenclature rules (all letters capitalized) because these pathways are primarily based upon mammalian literature: ABL1, c-abl oncogene 1 receptor tyrosine kinase; ACAD11, acyl-Coenzyme A dehydrogenase family, member 11; ACTB, actin, beta; ACTN1, actinin, alpha 1; ADFP, adipose differentiation-related protein; AKT1, similar to protein kinase N2; APOA1, apolipoprotein A-I; AR, androgen receptor a; AURKB, aurora kinase B; BAZ1A, bromodomain adjacent to zinc finger domain, 1A; CDC20, cell division cycle 20 homolog; DCXR, dicarbonyl/L-xylulose reductase; DDIT3, DNA-damage-inducible transcript 3; DDX5, DEAD (Asp-Glu-Ala-Asp) box polypeptide 5; ENO1, enolase 1, (alpha); ENO2, enolase 2 (gamma, neuronal); ESR1, estrogen receptor 1; FLOT1, flotillin 1; FOS, v-fos FBJ murine osteosarcoma viral oncogene homolog; FOXO3, forkhead box O3; GAPDH, glyceraldehyde-3-phosphate dehydrogenase; GPT, hypothetical protein LOC793673; GTF2B, general transcription factor IIB; HDAC1, histone deacetylase 1; HDAC3, histone deacetylase 3;; INS, insulin; LDHB, lactate dehydrogenase B; LEF1, lymphoid enhancer-binding factor 1; MAPK8, mitogen-activated protein kinase 8; MAPK14, mitogen-activated protein kinase 14; MCL1, myeloid cell leukemia sequence 1; MCM2, minichromosome maintenance complex component 2; MYC, v-myc myelocytomatosis viral oncogene homolog (avian); MYLK, myosin light chain kinase; P2RX7, purinergic receptor P2X ligand-gated ion channel 7; PCDH1, protocadherin 1; PDPK1, 3-phosphoinositide dependent protein kinase-1; PELP1, proline glutamate and leucine rich protein 1; PNPO, pyridoxamine 5′-phosphate oxidase; POLR2A, polymerase (RNA) II (DNA directed) polypeptide A, 220kDa; POLR2F, polymerase (RNA) II (DNA directed) polypeptide F; POLR2G, polymerase (RNA) II (DNA directed) polypeptide G; PPARA, peroxisome proliferator activated receptor alpha; RB1, retinoblastoma 1; RNF4, ring finger protein 4; SIRT4, sirtuin (silent mating type information regulation 2 homolog) 4; SLC25A37, solute carrier family 25 member 37; SNAP25, synaptosomal-associated protein 25; SORBS2, sorbin and SH3 domain containing 2; SRPR, signal recognition particle receptor; STXBP1, syntaxin binding protein 1; TNKS, tankyrase TRF1-interacting ankyrin-related ADP-ribose polymerase; UBE2A, ubiquitin-conjugating enzyme E2A (RAD6 homolog); UXT, ubiquitously-expressed transcript; VDAC1, voltage-dependent anion channel 1; ZNF143, zinc finger protein 143.
Paper: Methoxychlor affects multiple hormone signaling pathways in the largemouth bass (Micropterus salmoides) liver. Christopher J. Martyniuk, et al. Aquat Toxicol. ;101(3-4):483-492. PMC3222593, F2
Pathway figure: Pathway Studio® (Ariadne Genomics) was used to identify known relationships among human homologues of the genes identified as differentially regulated by ANOVA
